Target: CUL3
Organism: Homo sapiens
Identifier: Q13618
Protein name: Cullin-3

Regulation collected from pathway and interaction resources:
- KEAP1 (Kelch-like ECH-associated protein 1) activates CUL3 [BioGRID, HINT, HuRI, InnateDB, IntAct, NRF2ome, SIGNOR; PMID 20534351, 24896564, 26219975, 26757824, 30273379, 32341456, 15601839, 17439941, 18251510, 20599909, 23727018, 30383469, 35088844, 37156295, 32296183, 15282312, 15983046]
- SPOP (Speckle-type POZ protein) activates CUL3 [BioGRID, HINT, IntAct, Lit-BM-17, SIGNOR, SignaLink3; PMID 28216678, 19256485, 19261606, 21577200, 22632832, 30244836, 33961781, 21988832, 35512704, 16524876, 22013077, 22911784, 25011449, 25278611, 34599168, 15897469, 23331499]
- CREB1 (Cyclic AMP-responsive element-binding protein 1) activates CUL3 [SPIKE; PMID 20864035]
- GAN (Gigaxonin) activates CUL3 [SIGNOR; PMID 18680552]
- NAE1+UBA3 complex activates CUL3 [SIGNOR; PMID 25504797]
- SKP1 (S-phase kinase-associated protein 1) acts on CUL3 [NRF2ome; PMID 9663463]
- AR (Androgen receptor) regulates transcription of CUL3 [HTRIdb; PMID 20610535]
- FOXP3 (Forkhead box protein P3) regulates transcription of CUL3 [HTRIdb; PMID 20554955]
- NANOG (Homeobox protein NANOG) induces transcription of CUL3 [NTNU.Curated; PMID 22378194]
- hsa-miR-15a-5p targets the mRNA of CUL3 [miRTarBase; PMID 31658856]
- Binding partners, no direction known: ABTB2 [BioGRID, HPRD; PMID 36936774, 18429817, 18459963]; APP [HINT, InnateDB; PMID 21244100, 21832049]; BTBD1 [HINT, HuRI, InnateDB, IntAct; PMID 17543862, 33961781, 34591642, 37207277, 21145461, 32296183]; BTBD10 [HINT, IntAct, Lit-BM-17; PMID 33961781, 34591642, 21988832, 21145461]; BTBD2 [HINT, HuRI, InnateDB, IntAct; PMID 17543862, 34591642, 21145461, 32296183]; CAND1 [HINT, HPRD, InnateDB, IntAct, SPIKE; PMID 12609982, 26286618, 34591642, 38332366, 17145710]; CCNE1 [HPRD, Lit-BM-17; PMID 10500095, 17192413, 27477274]; COPS5 [BioGRID, HINT, InnateDB, IntAct; PMID 29897280, 19615732, 32047038, 33961781, 37207277, 38332366, 21145461]; COPS6 [HINT, InnateDB; PMID 19615732, 33961781, 37207277, 21145461]; CUL3 [HINT, InnateDB, Lit-BM-17; PMID 17192413, 17254749, 19617556, 22911784, 26286618, 35563538, 38332366, 21145461, 22709582, 26100637]; DCUN1D1 [HINT, InnateDB; PMID 18826954, 19617556, 23201271, 25349211, 26906416, 33961781, 21145461]; ELOC [InnateDB, Lit-BM-17; PMID 21145461, 21988832]; GABARAPL1 [HINT, SPIKE; PMID 20562859, 25684205]; GMCL1 [HuRI, IntAct; PMID 31515488, 32296183]; GPS1 [HINT, HPRD; PMID 27029275, 33961781, 34591642, 37207277, 11337588]; HSP90AB1 [HINT, IntAct, Lit-BM-17; PMID 37207277, 22939624, 21145461]; KBTBD2 [HINT, InnateDB; PMID 33961781, 34591642, 38332366, 21145461]; KBTBD6 [HINT, InnateDB, IntAct; PMID 30190310, 33961781, 34591642, 21145461, 25684205]; KBTBD7 [HINT, InnateDB, IntAct; PMID 20562859, 30190310, 33961781, 34591642, 21145461, 25684205]; KBTBD8 [HINT, IntAct; PMID 26399832, 30190310]; KCTD11 [BioGRID, HINT, SPIKE; PMID 21237243, 20081843, 25974686]; KCTD2 [HINT, Lit-BM-17; PMID 28060381, 30190310, 21145461]; KCTD5 [BioGRID, HINT; PMID 24747150, 18573101, 26334369, 28963344, 38625940]; KCTD6 [HINT, HuRI, IntAct; PMID 25974686, 26334369, 27152988, 33961781, 25416956, 32296183]; KCTD7 [BioGRID, HuRI, IntAct; PMID 22748208, 30295347, 32296183, 38225382]; KCTD9 [HINT, HuRI, IntAct; PMID 26334369, 33961781, 25416956, 32296183]; KLHL11 [BioGRID, HINT, Lit-BM-17; PMID 23349464, 33961781, 21145461]; KLHL12 [HINT, HPRD, HuRI, InnateDB, IntAct; PMID 17543862, 27716508, 30190310, 34591642, 35120648, 18303015, 21145461, 25416956, 32296183]; KLHL13 [HINT, InnateDB, IntAct; PMID 17543862, 21145461, 30190310, 34591642]; KLHL18 [BioGRID, HINT; PMID 33292627, 33961781, 34591642]
- Binding partners, no direction known: KLHL2 [HINT, IntAct; PMID 30190310, 33961781, 34591642, 25416956, 31515488]; KLHL20 [HINT, IntAct; PMID 20389280, 22632832, 24768539, 25619834, 30190310, 33961781, 34591642]; KLHL22 [HINT, InnateDB, IntAct; PMID 17543862, 30190310, 33961781, 34591642, 37788672, 38710693, 21145461]; KLHL23 [HINT, InnateDB; PMID 30190310, 33961781, 34591642, 21145461]; KLHL24 [HINT, InnateDB; PMID 30190310, 33961781, 34591642, 21145461]; KLHL25 [BioGRID, HINT; PMID 22578813, 30190310, 33961781, 34591642]; KLHL26 [HINT, InnateDB; PMID 30190310, 33961781, 34591642, 21145461]; KLHL3 [BioGRID, HINT, IntAct, Lit-BM-17; PMID 23573258, 25250572, 30819806, 23665031, 25502805, 26286618, 33961781, 34878901, 35563538, 31515488, 32296183, 23387299, 23453970, 23576762, 23838290, 26100637]; KLHL36 [HINT, InnateDB; PMID 33961781, 34591642, 21145461]; KLHL42 [HINT, InnateDB, Lit-BM-17; PMID 19256485, 19261606, 30190310, 33961781, 34591642, 37207277, 21145461, 19295130, 25011449]; KLHL5 [BioGRID, HINT, IntAct, Lit-BM-17; PMID 31652307, 30190310, 34591642, 21988832, 21145461]; KLHL7 [HINT, IntAct; PMID 21828050, 30190310, 33961781, 34591642]; KLHL8 [HINT, InnateDB, IntAct; PMID 30190310, 33961781, 34591642, 21145461]; KLHL9 [HINT, InnateDB, IntAct; PMID 17543862, 20554658, 30190310, 34591642, 21145461]; MAP1LC3A [SPIKE; PMID 20562859]; MAP1LC3B [SPIKE; PMID 20562859]; NEDD8 [HINT, HPRD, InnateDB, Lit-BM-17; PMID 10597293, 17192413, 33961781, 34591642, 38332366, 10500095, 16620772, 21145461, 16503656, 18274552]; RBX1 [HINT, HPRD, IntAct, NRF2ome; PMID 17543862, 19250909, 19256485, 19617556, 25278611, 25619834, 29958295, 34591642, 34878901, 37788672, 38332366, 38710693, 11311237, 10230406, 15572695]; RHOBTB1 [HINT, Lit-BM-17; PMID 18835386, 33961781, 21145461, 23040068, 26100637]; RHOBTB2 [HINT, Lit-BM-17; PMID 15107402, 18835386, 34591642, 21145461]; SHKBP1 [HINT, HuRI, IntAct, Lit-BM-17; PMID 28963344, 34591642, 21988832, 32296183, 21145461]; UBXN7 [HINT, IntAct; PMID 18775313, 22466964]

Intercellular roles and location: intracellular
SignaLink pathways: Hedgehog